L-leucine biosynthesis in Clavibacter michiganensis subsp. michiganensis (strain NCPPB 382)

Class: Amino-acid biosynthesis

Sub-pathway: L-leucine from 3-methyl-2-oxobutanoate
Step 1 of 4: 2-isopropylmalate synthase, gene leuA (CMM_1576), UniProt A5CRB9, EC 2.3.3.13
  3-methyl-2-oxobutanoate + acetyl-CoA + H2O = (2S)-2-isopropylmalate + CoA + H(+) [RHEA:21524]
  Cofactors: Mg(2+)
  Location: Cytoplasm
  Function: Catalyzes the condensation of the acetyl group of acetyl-CoA with 3-methyl-2-oxobutanoate (2-ketoisovalerate) to form 3-carboxy-3-hydroxy-4-methylpentanoate (2-isopropylmalate).
  Evidence for the pathway: by sequence model
Step 2 of 4: 3-isopropylmalate dehydratase small subunit, gene leuD (CMM_1342), UniProt A5CQN3, EC 4.2.1.33
  (2R,3S)-3-isopropylmalate = (2S)-2-isopropylmalate [RHEA:32287]
  Function: Catalyzes the isomerization between 2-isopropylmalate and 3-isopropylmalate, via the formation of 2-isopropylmaleate.
  Evidence for the pathway: by sequence model
Step 3 of 4: 3-isopropylmalate dehydrogenase, gene leuB (CMM_1104), UniProt A5CPZ4, EC 1.1.1.85
  (2R,3S)-3-isopropylmalate + NAD(+) = 4-methyl-2-oxopentanoate + CO2 + NADH [RHEA:32271]
  Cofactors: Mg(2+), Mn(2+)
  Location: Cytoplasm
  Evidence for the pathway: by sequence model
